MNXR192820: reaction in the MetaNetX namespace

Reaction: 3-Hydroxypropenoate (MNXM1368840) = H(+) (MNXM1) + propynoate (MNXM2422) + H2O (WATER)
Mass and charge balanced.
Compounds:
- 3-Hydroxypropenoate (MNXM1368840; chebi:29480), C3H4O3, charge 0, SMILES O=C(O)/C=C/O
- H(+) (MNXM1; mnx:PROTON), H, charge 1, SMILES [H+]
- propynoate (MNXM2422; chebi:15364), C3HO2, charge -1, SMILES C#CC(=O)[O-]
- H2O (WATER; mnx:WATER), H2O, charge 0, SMILES [H]O[H]

The same reaction in each source database:
- MetaCyc ACETYLENECARBOXYLATE-HYDRATASE-RXN: 3-hydroxypropenoate <= propynoate + H2O
